Pathway: NAD(+) biosynthesis
Organism: Mycoplasmoides pneumoniae (strain ATCC 29342 / M129 / Subtype 1) (Mycoplasma pneumoniae)

Class: Cofactor biosynthesis

Sub-pathway: deamido-NAD(+) from nicotinate D-ribonucleotide
Step 1 of 1: Probable nicotinate-nucleotide adenylyltransferase/Ap4A hydrolase, gene MPN_336, UniProt P75442, EC 2.7.7.18, 3.6.1.41
  nicotinate beta-D-ribonucleotide + ATP + H(+) = deamido-NAD(+) + diphosphate [RHEA:22860]
  P(1),P(4)-bis(5'-adenosyl) tetraphosphate + H2O = 2 ADP + 2 H(+) [RHEA:24252]
  Evidence for the pathway: by similarity

Sub-pathway: NAD(+) from deamido-NAD(+) (ammonia route)
Step 1 of 1: NH(3)-dependent NAD(+) synthetase, gene nadE (MPN_562), UniProt P75216, EC 6.3.1.5
  deamido-NAD(+) + NH4(+) + ATP = AMP + diphosphate + NAD(+) + H(+) [RHEA:21188]
  Function: Catalyzes the ATP-dependent amidation of deamido-NAD to form NAD. Uses ammonia as a nitrogen source.
  Evidence for the pathway: by sequence model

Sub-pathway: nicotinamide D-ribonucleotide from 5-phospho-alpha-D-ribose 1-diphosphate and nicotinamide
Step 1 of 1: Nicotinamide phosphoribosyltransferase, gene MPN_047, UniProt P75067, EC 2.4.2.12
  beta-nicotinamide D-ribonucleotide + diphosphate = 5-phospho-alpha-D-ribose 1-diphosphate + nicotinamide + H(+) [RHEA:16149]
  Function: Catalyzes the condensation of nicotinamide with 5-phosphoribosyl-1-pyrophosphate to yield nicotinamide mononucleotide, an intermediate in the biosynthesis of NAD.
  Evidence for the pathway: by similarity
